L-threo-Tetrahydrobiopterin biosynthesis, GTP => L-threo-BH4
KEGG module M00843
Class: Pathway modules > Metabolism of cofactors and vitamins > Cofactor and vitamin metabolism

Reaction steps
(1) GTP => Formamidopyrimidine nucleoside triphosphate. GTP + H2O <=> Formamidopyrimidine nucleoside triphosphate (R00428, EC 3.5.4.16); catalysed by GTP cyclohydrolase IA (GCH1, folE, K01495). Genes: human GCH1; budding yeast FOL2; Arabidopsis AT3G07270; E. coli folE.
(2) Formamidopyrimidine nucleoside triphosphate => 2,5-Diaminopyrimidine nucleoside triphosphate. Formamidopyrimidine nucleoside triphosphate + H2O <=> 2,5-Diaminopyrimidine nucleoside triphosphate + Formate (R05046, EC 3.5.4.16); catalysed by GTP cyclohydrolase IA (GCH1, folE, K01495). Genes: human GCH1; budding yeast FOL2; Arabidopsis AT3G07270; E. coli folE.
(3) 2,5-Diaminopyrimidine nucleoside triphosphate => 2,5-Diamino-6-(5'-triphosphoryl-3',4'-trihydroxy-2'-oxopentyl)-amino-4-oxopyrimidine. 2,5-Diaminopyrimidine nucleoside triphosphate <=> 2,5-Diamino-6-(5'-triphosphoryl-3',4'-trihydroxy-2'-oxopentyl)-amino-4-oxopyrimidine (R05048, EC 3.5.4.16); catalysed by GTP cyclohydrolase IA (GCH1, folE, K01495). Genes: human GCH1; budding yeast FOL2; Arabidopsis AT3G07270; E. coli folE.
(4) 2,5-Diamino-6-(5'-triphosphoryl-3',4'-trihydroxy-2'-oxopentyl)-amino-4-oxopyrimidine => 7,8-Dihydroneopterin 3'-triphosphate. 7,8-Dihydroneopterin 3'-triphosphate + H2O <=> 2,5-Diamino-6-(5'-triphosphoryl-3',4'-trihydroxy-2'-oxopentyl)-amino-4-oxopyrimidine (R04639, EC 3.5.4.16); catalysed by GTP cyclohydrolase IA (GCH1, folE, K01495). Genes: human GCH1; budding yeast FOL2; Arabidopsis AT3G07270; E. coli folE.
(5) 7,8-Dihydroneopterin 3'-triphosphate => 6-Pyruvoyltetrahydropterin. 7,8-Dihydroneopterin 3'-triphosphate <=> 6-Pyruvoyltetrahydropterin + Triphosphate (R04286, EC 4.2.3.12); catalysed by 6-pyruvoyltetrahydropterin/6-carboxytetrahydropterin synthase (queD, ptpS, K01737). Genes: human PTS; E. coli queD.
(6) 6-Pyruvoyltetrahydropterin => L-threo-Tetrahydrobiopterin. L-threo-Tetrahydrobiopterin + 2 NADP+ <=> 6-Pyruvoyltetrahydropterin + 2 NADPH + 2 H+ (R09990, EC 1.1.1.325); catalysed by sepiapterin reductase (spr1, K17745).

Required orthologs, block by block
(1) GTP cyclohydrolase IA (GCH1, folE, K01495)
(2) 6-pyruvoyltetrahydropterin/6-carboxytetrahydropterin synthase (queD, ptpS, K01737)
(3) sepiapterin reductase (spr1, K17745)

Logical definition
K01495 K01737 K17745

Pathways
- Folate biosynthesis (map00790)
- Metabolic pathways (map01100)
- Biosynthesis of cofactors (map01240)

References
- Cho SH et al. Sepiapterin reductase producing L-threo-dihydrobiopterin from Chlorobium tepidum. Biochem J 340 ( Pt 2):497-503 (1999) doi:10.1042/bj3400497
